5-methoxytryptamine + O2 + H2O = 5-methoxyindoleacetaldehyde + H2O2 + NH4(+)
Rhea reaction RHEA:59600

Left side:
- 5-methoxytryptamine [5-methoxytryptamine(1+)]: CHEBI:166874; formula C11H15N2O, charge 1; SMILES COc1ccc2[nH]cc(CC[NH3+])c2c1
- O2 [dioxygen]: CHEBI:15379; formula O2, charge 0; SMILES O=O
- H2O [water]: CHEBI:15377; formula H2O, charge 0; SMILES O
Right side:
- 5-methoxyindoleacetaldehyde: CHEBI:166541; formula C11H11NO2, charge 0; SMILES COc1ccc2[nH]cc(CC=O)c2c1
- H2O2 [hydrogen peroxide]: CHEBI:16240; formula H2O2, charge 0; SMILES OO
- NH4(+) [ammonium]: CHEBI:28938; formula H4N, charge 1; SMILES [NH4+]
Reaction SMILES (left to right): COC1=C/C=C2\NC=C(CC[NH3+])\C2=C\1.O=O.[H]O[H]>>COC1=C/C2=C(\C=C/1)NC=C2CC=O.[H]OO[H].[H][N+]([H])([H])[H]
Status: approved, chemically balanced.
Gene Ontology function: GO:0008131 primary methylamine oxidase activity
Cross-references: MetaCyc RXN-11067
Specific form of: a primary methyl amine + O2 + H2O = an aldehyde + H2O2 + NH4(+) (RHEA:16153)

Literature: PMID:8443155
